Relations of Homo sapiens PLAAT1 in Comparative Toxicogenomics Database, through Pathway Commons
Gene-to-gene relations here were derived automatically, often by joining two papers through a shared chemical. They need not mean that one gene acts on the other.

PLAAT1 has its expression controlled by NOG [PMID 27188386].
PLAAT1 is affected by Lactic Acid [PMID 30851411]; N-methyl-4-phenylpyridinium [PMID 24810058]; aldehyde [PMID 25014914]; benzo[a]pyrene [PMID 20106945, 27901495]; benzo[a]pyrene diol epoxide I [PMID 20382639]; bisphenol A [PMID 31601247]; butanal [PMID 26079696]; cyclosporin A [PMID 20106945]; decabromodiphenyl ether [PMID 24834073]; dorsomorphin [PMID 27188386]; doxorubicin [PMID 29803840]; entinostat [PMID 27188386]; methylmercury chloride [PMID 28001369]; pentanal [PMID 26079696]; propanal [PMID 26079696]; silicon dioxide [PMID 23806026]; temozolomide [PMID 31758290]; thimerosal [PMID 27188386]; triadimefon [PMID 26705709]; trichostatin A [PMID 24935251, 26272509, 27188386]; triclosan [PMID 30510588]; valproic acid [PMID 23179753, 24383497, 25979313, 26272509, 27188386, 28001369]; vorinostat [PMID 26272509, 27188386].